Organism: Arabidopsis thaliana
Source: ATRM (Arabidopsis Transcriptional Regulatory Map)

Activated targets (6):
- SOT16 (AT1G74100), sulfotransferase 16: PMID 17461791
- CYP79B3 (AT2G22330), cytochrome P450, family 79, subfamily B, polypeptide 3: PMID 17461791
- CYP83B1 (AT4G31500), cytochrome P450, family 83, subfamily B, polypeptide 1: PMID 17616737, 17461791
- CYP79B2 (AT4G39950), cytochrome P450, family 79, subfamily B, polypeptide 2: PMID 17461791
- DHS1 (AT4G39980), 3-deoxy-D-arabino-heptulosonate 7-phosphate synthase 1: PMID 17461791
- TSB1 (AT5G54810), tryptophan synthase beta-subunit 1: PMID 17616737, 17461791

Regulon: MYB51 regulon
Regulator gene: AT1G18570, myb domain protein 51
